SEED subsystem: DNA repair, bacterial photolyase

Variant codes:

-1 = Nothing
+1 = RecA
+2 = Other repair-associated genes

Other sytems with related functions (this subsystem had gotten too big):
DNA repair, bacterial DinG and relatives
DNA repair, bacterial MutL-MutS system
DNA repair, bacterial RecFOR pathway
DNA repair, UvrABC system
DNA repair, bacterial UvrD and related helicases

Rec A should be found in all but a very few bacteria (such as Buchnera).


DNA repair protein RadA
Formerly called Sms, but to ensure a collision with the Archaeal RecA equivalent, it is now RadA


SbcCD is an ATP-dependent exonuclease that cleaves hairpin structures in DNA recombination and repair
YhaO (Bacillus subtilis nomenclature) is included to catch SbcD paralogs.


DNA polymerase IV (EC 2.7.7.7) = DinB = DinP = error-prone DNA polymerase responsible for replication at mispaired primers.

Error-prone repair protein UmuC = SamB (on plasmids)
Error-prone repair protein UmuD


Single-stranded DNA-binding protein
(just to hold it until it gets into DNA packaging and/or DNA replication)


Endonuclease IV (EC 3.1.21.2) cleaves DNA at apurinic or apyrimidinic sites (AP sites) for short patch repair.


Endonuclease V (EC 3.1.21.7) cleaves DNA near irreguarities including deoxyinosine, deoxyuridine, and base mismatches.
[Yao, M., and Kow, Y. W. 1997. Further characterization of Escherichia coli endonuclease V. Mechanism of recognition
for deoxyinosine, deoxyuridine, and base mismatches in DNA. J. Biol. Chem. 272: 30774-30779.]


Exodeoxyribonuclease III (EC 3.1.11.2)
3'-5'-exonuclease that removes damaged strand at apurinic or apyrimidinic sites (AP sites).
Also removes RNA from RNA/DNA duplex.


Methylated-DNA--protein-cysteine methyltransferase (EC 2.1.1.63)
also called
O6-methylguanine-DNA methyltransferase (EC 2.1.1.63)
transfers the methyl group from methylated DNA (where it is damage) to a cysteine on the protein. It is a single
turnover "enzyme".
It is not unusal to have at least two genes. In B. subtilis, one is damage inducible and the other is constitutive.
It is similar to the C-terminal domain of "ADA regulatory protein"


ADA regulatory protein is a bifunctional protein that regulates rexpression of alkylation reponse genes and at
the same time is itself a methylated-DNA--protein-cysteine methyltransferase.


Alkylated DNA repair protein AlkB
Provides resistance to the alkylating agents MMS and DMS.
[Chen, B. J., Carroll, P., and Samson, L. 1994. The Escherichia coli AlkB protein protects human cells against
alkylation-induced toxicity. J Bacteriol. 176: 6255-61.]